2-Phenyloxirane (cpd21909) in ModelSEED biochemistry

formula C8H8O, charge 0, mass 120.0; SMILES c1ccc(C2CO2)cc1; InChIKey AWMVMTVKBNGEAK-UHFFFAOYSA-N

MetaCyc 2-Phenyloxirane

Consumed in:
- 2-Phenyloxirane => alpha-Tolualdehyde (rxn27225, EC 5.3.99.7)
- H2O + 2-Phenyloxirane <=> (1S)-1-phenylethane-1,2-diol (rxn44511)